3-cyano-7-hydroxycoumarin
Homo sapiens, Comparative Toxicogenomics Database, MeSH C057715

Interactions in context:
- [[benzaldehyde results in decreased activity of CYP2A6 protein] which results in decreased hydroxylation of 3-cyanocoumarin] which results in decreased chemical synthesis of 3-cyano-7-hydroxycoumarin (PMID 32496054)
- [[cinnamaldehyde results in decreased activity of CYP2A6 protein] which results in decreased hydroxylation of 3-cyanocoumarin] which results in decreased chemical synthesis of 3-cyano-7-hydroxycoumarin (PMID 32496054)
- [CYP2A6 protein results in increased hydroxylation of 3-cyanocoumarin] which results in increased chemical synthesis of 3-cyano-7-hydroxycoumarin (PMID 32496054)
- [[ethyl vanillin results in decreased activity of CYP2A6 protein] which results in decreased hydroxylation of 3-cyanocoumarin] which results in decreased chemical synthesis of 3-cyano-7-hydroxycoumarin (PMID 32496054)
- [[Flavoring Agents results in decreased activity of CYP2A6 protein] which results in decreased hydroxylation of 3-cyanocoumarin] which results in decreased chemical synthesis of 3-cyano-7-hydroxycoumarin (PMID 32496054)
- [[Tranylcypromine results in decreased activity of CYP2A6 protein] which results in decreased hydroxylation of 3-cyanocoumarin] which results in decreased chemical synthesis of 3-cyano-7-hydroxycoumarin (PMID 32496054)
- [[vanillin results in decreased activity of CYP2A6 protein] which results in decreased hydroxylation of 3-cyanocoumarin] which results in decreased chemical synthesis of 3-cyano-7-hydroxycoumarin (PMID 32496054)
